RHEA:76227: (Z)-(indol-3-yl)-N-(sulfonatooxy)methanimidothioate = (indol-3-yl)acetonitrile + sulfur + sulfate

Left side:
- (Z)-(indol-3-yl)-N-(sulfonatooxy)methanimidothioate: CHEBI:195189; formula C10H8N2O4S2, charge -2; SMILES O=S(=O)([O-])O/N=C(\[S-])Cc1c[nH]c2ccccc12
Right side:
- (indol-3-yl)acetonitrile [indole-3-acetonitrile]: CHEBI:17566; formula C10H8N2, charge 0; SMILES N#CCc1c[nH]c2ccccc12
- sulfur [sulfur atom]: CHEBI:26833; formula S, charge 0; SMILES [S]
- sulfate: CHEBI:16189; formula O4S, charge -2; SMILES O=S(=O)([O-])[O-]
Reaction SMILES (left to right): O=S(=O)([O-])O/N=C(\[S-])CC1=CN/C2=C\C=C/C=C\12>>N#CCC1=CN/C2=C\C=C/C=C\12.S.O=S(=O)([O-])[O-]
Status: approved, chemically balanced.
Cross-references: MetaCyc RXNQT-4351
Specific form of: a (Z)-N-(sulfonatooxy)alkanimidothioate = a nitrile + sulfur + sulfate (RHEA:59956)

Enzymes curated in Swiss-Prot (4 proteins, 1 organisms):
- Arabidopsis thaliana (Mouse-ear cress): NSP2, Thiohydroximate-O-sulfate sulfur/sulfate-lyase (nitrile-forming) NSP2 (O49326; experimental; PMID:19224919, PMID:22954730); ESP, N-(sulfonatooxy)alkenimidothioic acid sulfate-lyase (epithionitrile-forming) (Q8RY71; experimental; PMID:22954730); NSP5, Thiohydroximate-O-sulfate sulfur/sulfate-lyase (nitrile-forming) NSP5 (Q93XW5; experimental; PMID:22954730); NSP1, Thiohydroximate-O-sulfate sulfur/sulfate-lyase (nitrile-forming) NSP1 (Q9SDM9; experimental; PMID:22954730)

Literature: PMID:22954730, PMID:19224919
